7,7'-dimethoxy-(4,4'-bi-1,3-benzodioxole)-5,5'-dicarboxylic acid dimethyl ester
Homo sapiens, Comparative Toxicogenomics Database, MeSH C041398

7,7'-dimethoxy-(4,4'-bi-1,3-benzodioxole)-5,5'-dicarboxylic acid dimethyl ester results in increased expression of mRNA:
- EIF2AK2, IFI27, IFI6, MX1, OAS2 (PMID 16756086)

7,7'-dimethoxy-(4,4'-bi-1,3-benzodioxole)-5,5'-dicarboxylic acid dimethyl ester results in increased expression of protein:
- JAK1, STAT2 (PMID 16756086)

7,7'-dimethoxy-(4,4'-bi-1,3-benzodioxole)-5,5'-dicarboxylic acid dimethyl ester affects the expression of mRNA:
- IFNAR1 (PMID 16756086)

Interactions in context:
- [Amantadine co-treated with Ursodeoxycholic Acid co-treated with 7,7'-dimethoxy-(4,4'-bi-1,3-benzodioxole)-5,5'-dicarboxylic acid dimethyl ester] results in increased activity of STAT1 (PMID 15918519)
